gibberellin-44 dioxygenase
Rhea reaction RHEA:16033

Enzyme classification: EC 1.14.11.12, gibberellin-44 dioxygenase
Equation: gibberellin A44 + 2-oxoglutarate + O2 = gibberellin A19 + succinate + CO2 + H2O
Left side:
- gibberellin A44 [gibberellin A44 (2−) (diacid form)]: CHEBI:143955; formula C20H26O6, charge -2; SMILES C=C1C[C@]23C[C@@]1(O)CC[C@H]2[C@]1(CO)CCC[C@@](C)(C(=O)[O-])[C@H]1[C@@H]3C(=O)[O-]
- 2-oxoglutarate [2-oxoglutarate(2−)]: CHEBI:16810; formula C5H4O5, charge -2; SMILES O=C([O-])CCC(=O)C(=O)[O-]
- O2 [dioxygen]: CHEBI:15379; formula O2, charge 0; SMILES O=O
Right side:
- gibberellin A19 [gibberellin A19(2−)]: CHEBI:58587; formula C20H24O6, charge -2; SMILES C=C1C[C@]23C[C@@]1(O)CC[C@H]2[C@]1(C=O)CCC[C@@](C)(C(=O)[O-])[C@H]1[C@@H]3C(=O)[O-]
- succinate [succinate(2−)]: CHEBI:30031; formula C4H4O4, charge -2; SMILES O=C([O-])CCC(=O)[O-]
- CO2 [carbon dioxide]: CHEBI:16526; formula CO2, charge 0; SMILES O=C=O
- H2O [water]: CHEBI:15377; formula H2O, charge 0; SMILES O
Reaction SMILES (left to right): [H][C@@]12CC[C@]3(O)C[C@]1(CC3=C)[C@@H](C(=O)[O-])[C@@]1([H])[C@@]2(CO)CCC[C@@]1(C)C(=O)[O-].O=C([O-])CCC(=O)C(=O)[O-].O=O>>[H][C@@]12CC[C@]3(O)C[C@]1(CC3=C)[C@@H](C(=O)[O-])[C@@]1([H])[C@@]2(C=O)CCC[C@@]1(C)C(=O)[O-].O=C([O-])CCC(=O)[O-].O=C=O.[H]O[H]
Status: approved, chemically balanced.
Cross-references: MetaCyc RXN1F-168; KEGG R07184
Comment: Published in: Lange, T., Schweimer, A., Ward, D.A., Hedden, P., Graebe, J.E. (1994) Separation and characterisation of three 2-oxoglutarate-dependent dioxygenases from Cucurbita maxima L. endosperm involved in gibberellin biosynthesis. Planta, 195: 98-107. doi.org/10.1007/BF00206297 RHEA:16033 part of RHEA:60792 RHEA:16033 part of RHEA:60796

Literature: PMID:7765793, PMID:16665690
